Glycan: (Gal)3 (GlcNAc)4 (Man)3
KEGG glycan G00369

## Properties
Mass: 1803.6
Composition: (Gal)3 (GlcNAc)4 (Man)3

## Pathways
Insulin resistance (map04931)
